Organism: Methanococcus maripaludis (strain C5 / ATCC BAA-1333)

Sub-pathway: L-tryptophan from chorismate
Step 2 of 5: Anthranilate phosphoribosyltransferase, gene trpD (MmarC5_0587), UniProt A4FXH2, EC 2.4.2.18
  N-(5-phospho-beta-D-ribosyl)anthranilate + diphosphate = 5-phospho-alpha-D-ribose 1-diphosphate + anthranilate [RHEA:11768]
  Cofactors: Mg(2+)
  Evidence for the pathway: by sequence model
Step 3 of 5: N-(5'-phosphoribosyl)anthranilate isomerase, gene trpF (MmarC5_0590), UniProt A4FXH5, EC 5.3.1.24
  N-(5-phospho-beta-D-ribosyl)anthranilate = 1-(2-carboxyphenylamino)-1-deoxy-D-ribulose 5-phosphate [RHEA:21540]
  Evidence for the pathway: by sequence model
Step 5 of 5: Tryptophan synthase alpha chain, gene trpA (MmarC5_0592), UniProt A4FXH7, EC 4.2.1.20
  (1S,2R)-1-C-(indol-3-yl)glycerol 3-phosphate + L-serine = D-glyceraldehyde 3-phosphate + L-tryptophan + H2O [RHEA:10532]
  Function: The alpha subunit is responsible for the aldol cleavage of indoleglycerol phosphate to indole and glyceraldehyde 3-phosphate.
  Evidence for the pathway: by sequence model

Pathway: L-tryptophan biosynthesis (amino-acid biosynthesis) in Methanococcus maripaludis (strain C5 / ATCC BAA-1333).
